PIK3AP1: pathway-derived functional interactions
Reactome functional interaction network. Organism: Homo sapiens.

PIK3AP1 is acted on by [activation] IL1RAP, IL1RL1, IL33, IRAK1, IRAK4, MYD88, TRAF6.
PIK3AP1 is functionally linked, without direction, to [same complex, shared input] PIK3CD, PIK3R1.